xanomeline
Mus musculus, Comparative Toxicogenomics Database, MeSH C075257

Interactions in context:
- CHRM1 gene results in increased susceptibility to xanomeline (PMID 19111716)
- CHRM1 results in increased susceptibility to xanomeline (PMID 19996296)
- CHRM4 gene results in increased susceptibility to xanomeline (PMID 19111716)
- CHRM4 results in increased susceptibility to xanomeline (PMID 19996296)
